# L-cysteine degradation IV (L-CYSPYRCAT-PWY)

Organism: Pseudomonas aeruginosa PAO1
Source: PAMDB

## Proteins
probable 3-mercaptopyruvate sulfurtransferase (PA1292)

## Metabolites
Hydrogen ion; Thiocyanate; Hydrogen cyanide; pyruvate; L-Cysteine; 3-mercaptopyruvate; alpha-Ketoglutarate; L-glutamate